Candidate Homo sapiens genes, from OCR of the figure and alias matching: CTCF, ASCC2, PHF12, SCAMP2, MOCS3, SACS, OARD1, TMEM208

Caption: Figure 6. Cataloguing and functional clustering of DEG human orthologs through engagement of Ingenuity Pathway Analysis (IPA) tool. (A) Bar-graphs denoting fly-ovary DEGs with statistically significant (P < 0.05) homologies to human counterparts and their cognate reconstructed protein pathways. Ratio is referred to the number of genes from our DEG list [comparison of their transcriptional activities between SE (sham exposed) and EXP (truly exposed) fly groups] divided by the total number of genes involved in each specific pathway that has been notably affected by flies' exposure to mobile-phone radiation. Threshold is determined at P value 0.05 [-log (0.05) = 1.30]. To the same direction, RF-radiation exposure proved able to differentially perturb the transcriptional-expression profiling of several genes (DEG human orthologs) being critically implicated in: (B) “Cell Cycle” - “Cell Signaling,” (C) “Cell Death” - “Cell Survival,” (D) “DNA Replication” - “DNA Recombination” - “DNA Repair” and (E) “Embryonic Development,” as clearly revealed through suitable application of IPA bioinformatics tool. Red color indicates the upregulated gene products, while green color specifies the downregulated ones. Figures were automatically produced via IPA-software protocols.
Paper: Mobile-phone radiation-induced perturbation of gene-expression profiling, redox equilibrium and sporadic-apoptosis control in the ovary of Drosophila melanogaster. Areti K. Manta, et al. Fly (Austin). 2017;11(2):75-95. PMC5406167, F6
Pathway figure: Mobile-phone radiation-induced perturbation of gene-expression profiling, redox equilibrium and sporadic-apoptosis control in the ovary of Drosophila melanogaster
